Pathway figure: Central role of System Xc⁻/GSH and amino acid-mediated ferroptosis regulation
Paper: Ferroptosis in cancer toward molecular insights and clinical translation in pancreatic cancer. Qun Chen, et al. Mol Cancer. 2026;25(NA). PMC12952060, F3
Automatic matches of the figure's words to Homo sapiens gene names (unchecked): CBS, CAT, LPO, GLS, PPCS, GLUD1, CIT, GSS, HMGCR, GPX4, MT-TA

Caption: Central role of System Xc⁻/GSH and amino acid-mediated ferroptosis regulation. System Xc⁻, a cystine/glutamate antiporter formed by SLC7A11 and SLC3A2, imports extracellular cystine in exchange for intracellular glutamate. Once inside the cell, cystine is rapidly reduced to cysteine (Cys), the rate-limiting precursor for glutathione (GSH) synthesis. GSH serves as a major intracellular antioxidant and an essential cofactor for glutathione peroxidase 4 (GPX4), facilitating the reduction of lipid hydroperoxides and preventing ferroptosis. In addition to GSH synthesis, Cys can be generated from methionine via the transsulfuration pathway and further used to produce coenzyme A (CoA) and hydrogen sulfide, which regulate mitochondrial metabolism and redox homeostasis. GPX4 is a selenoprotein that requires selenocysteine (Sec) incorporation during translation, a process dependent on isopentenyl pyrophosphate from the mevalonate (MVA) pathway. Meanwhile, glutamine is taken up by specific transporters and transported into mitochondria, where glutaminase (GLS) converts it to glutamate and α-ketoglutarate (α-KG). α-KG fuels the tricarboxylic acid (TCA) cycle and supports lipid homeostasis, thereby modulating ferroptosis sensitivity
